AMP biosynthesis via salvage pathway in Treponema pallidum subsp. pallidum (strain SS14)

Class: Purine metabolism

Sub-pathway: AMP from ADP
Step 1 of 1: Adenylate kinase, gene adk (TPASS_0595), UniProt B2S3I6, EC 2.7.4.3
  AMP + ATP = 2 ADP [RHEA:12973]
  Location: Cytoplasm
  Function: Catalyzes the reversible transfer of the terminal phosphate group between ATP and AMP. Plays an important role in cellular energy homeostasis and in adenine nucleotide metabolism.
  Evidence for the pathway: by sequence model

Sub-pathway: AMP from adenine
Step 1 of 1: Adenine phosphoribosyltransferase, gene apt (TPASS_1039), UniProt B2S4S6, EC 2.4.2.7
  AMP + diphosphate = 5-phospho-alpha-D-ribose 1-diphosphate + adenine [RHEA:16609]
  Location: Cytoplasm
  Function: Catalyzes a salvage reaction resulting in the formation of AMP, that is energically less costly than de novo synthesis.
  Evidence for the pathway: by sequence model
